Reaction: 6-methyl-3-oxo-octanoyl-ACP + CO2 + ACP = Malonyl-acyl-carrierprotein- + 4-methyl-hexanoyl-ACP
Not balanced or not checked.
Compounds:
- 6-methyl-3-oxo-octanoyl-ACP (MNXM10370; seedM:cpd11500)
- CO2 (MNXM13; chebi:16526), CO2, charge 0, SMILES O=C=O
- ACP (MNXM740696; seedM:cpd11493)
- Malonyl-acyl-carrierprotein- (MNXM731940; seedM:cpd11492)
- 4-methyl-hexanoyl-ACP (MNXM8147; seedM:cpd11499)

The same reaction in each source database:
- ModelSEED: Malonyl-acyl-carrierprotein- + 4-methyl-hexanoyl-ACP = CO2 + ACP + 6-methyl-3-oxo-octanoyl-ACP

Names: 4-methyl-hexanoyl-ACP:malonyl-[acyl-carrier-protein] C-acyltransferase (decarboxylating)
EC numbers: 2.3.1.0
Source identifiers: ModelSEED rxn05363
MetaNetX MNXR134860
